A mathematical model (Saccharomyces cerevisiae)

Compartments: compartment (size 1) GO:0005623

Species
- Ste5: initial 42.3; UniProt P32917 STE5; GO:0005078
- Ste11: initial 13.3; UniProt P23561 STE11; GO:0004709
- Ste5Ste11: initial 5.6; UniProt P23561 STE11; UniProt P32917 STE5
- Gbg: initial 53; UniProt A6ZP55; UniProt P53130 GPG1
- Ste5Ste11Gbg: initial 0; UniProt P53130 GPG1; UniProt A6ZP55; UniProt P32917 STE5; UniProt P23561 STE11
- Fus3: initial 217; UniProt P16892 FUS3
- Ste5Ste11GbgFus3: initial 0; UniProt P32917 STE5; UniProt P23561 STE11; UniProt A6ZP55; UniProt P53130 GPG1; UniProt P16892 FUS3
- Ste5Ste11GbgFus3P: initial 0; UniProt P32917 STE5; UniProt P23561 STE11; UniProt A6ZP55; UniProt P53130 GPG1; UniProt P16892 FUS3
- Fus3PP: initial 0; UniProt P16892 FUS3; GO:0004707
- Ste5Ste11GbgP: initial 0; UniProt P32917 STE5; UniProt P23561 STE11; UniProt A6ZP55; UniProt P53130 GPG1
- Ste11Ubi: initial 0; UniProt P23561 STE11; UniProt P61864 RPL40A
- p: initial 0; fixed
- Kss1: initial 54.4; UniProt P14681 KSS1
- Ste5Ste11GbgKss1: initial 0; UniProt P32917 STE5; UniProt P23561 STE11; UniProt A6ZP55; UniProt P53130 GPG1; UniProt P14681 KSS1
- Ste5Ste11GbgKss1P: initial 0; UniProt P32917 STE5; UniProt P23561 STE11; UniProt A6ZP55; UniProt P53130 GPG1; UniProt P14681 KSS1
- Kss1PP: initial 0; UniProt P14681 KSS1
- Ste11P: initial 0; UniProt P23561 STE11
- Ste12Kss1: initial 35.9; UniProt P14681 KSS1; UniProt P13574 STE12
- Ste12: initial 0.07; UniProt P13574 STE12
- Ste12P: initial 0; UniProt P13574 STE12
- s: initial 0; fixed
- PREP: initial 0; GO:0019236
- Ste12TeSte5Kss1: initial 13.7; UniProt P32917 STE5; UniProt P14681 KSS1; UniProt P13574 STE12
- Ste12TeSte5: initial 0.25; UniProt P32917 STE5; UniProt P13574 STE12
- Ste12TeSte5P: initial 0; UniProt P32917 STE5; UniProt P13574 STE12
- FREP: initial 0; GO:0045311

Reactions
1. v1 (non-covalent binding): Ste5 + Ste11 <=> Ste5Ste11
   rate = compartment * k1 * Ste5 * Ste11
   GO:0006461
2. v2 (non-covalent binding): Ste5Ste11 + Gbg <=> Ste5Ste11Gbg
   rate = compartment * k2 * Ste5Ste11 * Gbg * alpha
   GO:0006461
3. v3 (non-covalent binding): Ste5Ste11Gbg + Fus3 <=> Ste5Ste11GbgFus3
   rate = compartment * k3 * Ste5Ste11Gbg * Fus3
   GO:0006461
4. v4 (phosphorylation): Ste5Ste11GbgFus3 <=> Ste5Ste11GbgFus3P
   rate = compartment * k4 * Ste5Ste11GbgFus3
   GO:0016310
5. v5 (phosphorylation): Ste5Ste11GbgFus3P <=> Fus3PP + Ste5Ste11GbgP
   rate = compartment * k5 * Ste5Ste11GbgFus3P
   GO:0016310, GO:0043241
6. v6 (non-covalent binding): Fus3 + Ste5Ste11GbgP <=> Ste5Ste11GbgFus3P
   rate = compartment * k6 * Fus3 * Ste5Ste11GbgP
   GO:0006461
7. v7 (dissociation): Ste5 + Ste5Ste11GbgP <=> Gbg + Ste11Ubi
   rate = compartment * k7 * Ste5Ste11GbgP
   GO:0043241
8. v8 (degradation): Ste11Ubi <=> p
   rate = compartment * k8 * Ste11Ubi
   GO:0030163
9. v9 (non-covalent binding): Ste5Ste11Gbg + Kss1 <=> Ste5Ste11GbgKss1
   rate = compartment * k9 * Ste5Ste11Gbg * Kss1
   GO:0006461
10. v10 (phosphorylation): Ste5Ste11GbgKss1 <=> Ste5Ste11GbgKss1P
   rate = compartment * k10 * Ste5Ste11GbgKss1
   GO:0016310
11. v11 (phosphorylation): Ste5Ste11GbgKss1P <=> Ste5Ste11GbgP + Kss1PP
   rate = compartment * k11 * Ste5Ste11GbgKss1P
   GO:0016310, GO:0043241
12. v12 (non-covalent binding): Ste5Ste11GbgP + Kss1 <=> Ste5Ste11GbgKss1P
   rate = compartment * k12 * Ste5Ste11GbgP * Kss1
   GO:0006461
13. v13 (phosphorylation): Ste11 <=> Ste11P
   rate = compartment * k13 * Ste11 * beta
   GO:0016310
14. v14 (dephosphorylation): Ste11P <=> Ste11
   rate = compartment * k14 * Ste11P
   GO:0016311
15. v15 (phosphorylation): Kss1 <=> Kss1PP
   modifiers: Ste11P (raises the rate), Ste11Ubi (raises the rate)
   rate = compartment * (k15 * Kss1 * Ste11P + k30 * Kss1 * Ste11Ubi)
   GO:0016310
16. v16 (dephosphorylation): Kss1PP <=> Kss1
   modifier: Fus3PP (raises the rate)
   rate = compartment * (k16 * Kss1PP + k28 * Kss1PP * Fus3PP)
   GO:0016311
17. v17 (dissociation): Ste12Kss1 <=> 2 Kss1 + Ste12
   rate = compartment * k17 * Ste12Kss1
   GO:0043241
18. v18 (non-covalent binding): 2 Kss1 + Ste12 <=> Ste12Kss1
   rate = compartment * k18 * Kss1 * Ste12
   GO:0006461
19. v19 (phosphorylation): Ste12 <=> Ste12P
   modifiers: Fus3PP (raises the rate), Kss1PP (raises the rate)
   rate = compartment * (k19 * Ste12 * Fus3PP + k29 * Ste12 * Kss1PP)
   GO:0016310
20. v20 (composite process): s <=> PREP
   modifier: Ste12P (raises the rate)
   rate = compartment * k20 * Ste12P
   GO:0010467
21. v21 (dissociation): Ste12TeSte5Kss1 <=> Kss1 + Ste12TeSte5
   rate = compartment * k21 * Ste12TeSte5Kss1
   GO:0043241
22. v22 (non-covalent binding): Kss1 + Ste12TeSte5 <=> Ste12TeSte5Kss1
   rate = compartment * k22 * Kss1 * Ste12TeSte5
   GO:0006461
23. v23 (phosphorylation): Ste12TeSte5 <=> Ste12TeSte5P
   modifier: Kss1PP (raises the rate)
   rate = compartment * k23 * Ste12TeSte5 * Kss1PP
   GO:0016310
24. v24 (degradation): Ste12TeSte5 <=> p
   modifier: Fus3PP (raises the rate)
   rate = compartment * k24 * Ste12TeSte5 * Fus3PP
25. v25 (composite process): s <=> FREP
   modifier: Ste12TeSte5P (raises the rate)
   rate = compartment * k25 * Ste12TeSte5P
   GO:0010467
26. v26 (dephosphorylation): Fus3PP <=> Fus3
   rate = compartment * k26 * Fus3PP
   GO:0016311
27. v27 (dissociation): Ste5Ste11 <=> Ste5 + Ste11
   rate = compartment * k27 * Ste5Ste11
   GO:0043241
28. v28 (dephosphorylation): Ste12P <=> Ste12
   rate = compartment * k31 * Ste12P
   GO:0016311
29. v29 (degradation): PREP <=> p
   rate = compartment * k32 * PREP
   GO:0030163
30. v30 (dephosphorylation): Ste12TeSte5P <=> Ste12TeSte5
   rate = compartment * k33 * Ste12TeSte5P
   GO:0016311
31. v31 (degradation): FREP <=> p
   rate = compartment * k34 * FREP
   GO:0030163

Rules and equations
- alpha = alphastim * {alphaA * (1 - exp((-(time - alphat)) / alphas)) if time >= alphat and time <= alphae; otherwise {alphaA * exp((-(time - alphat)) / alphas) if time >= alphae; otherwise 0}}
- beta = betastim * betaA * {1 - exp((-(time - betat)) / betas) if time >= betat and time <= betae; otherwise {exp((-(time - betae)) / betas) if time > betae; otherwise 0}}

Parameters
alphaA = 1; betaA = 1; alphat = 0; betat = 0; alphas = 2; betas = 20; alphae = 10; betae = 360; k3 = 1; k4 = 1; k5 = 1; k6 = 1
k9 = 1; k10 = 1; k11 = 1; k12 = 1; k13 = 1; k17 = 1; k19 = 1; k20 = 1; k21 = 1; k22 = 1; k23 = 1; k25 = 1
k27 = 1; k31 = 1; k32 = 1; k33 = 1; k34 = 1; k8 = 0.1; k14 = 0.1; k15 = 0.1; k16 = 0.1; k26 = 0.1; k30 = 0.1; k7 = 10
k18 = 10; k1 = 0.01; k2 = 0.01; k24 = 0.01; k28 = 0.01; k29 = 0.01; alphastim = 1; betastim = 1

This is Schaber2006_Pheromone_Starvation_Crosstalk (BioModels BIOMD0000000237).

Organism: Saccharomyces cerevisiae
Publication: PMID 16884493
Annotated as: GO:0042810, GO:0010570, GO:0009267

This a model from the article:
A modelling approach to quantify dynamic crosstalk between the pheromone and the starvation pathway in baker's yeast.
Schaber J, Kofahl B, Kowald A, Klipp E FEBS J.2006 Aug; 273(15):3520-33 16884493,
Abstract:
Cells must be able to process multiple information in parallel and, moreover, they must also be able to combine this information in order to trigger the appropriate response. This is achieved by wiring signalling pathways such that they can interact with each other, a phenomenon often called crosstalk. In this study, we employ mathematical modelling techniques to analyse dynamic mechanisms and measures of crosstalk. We present a dynamic mathematical model that compiles current knowledge about the wiring of the pheromone pathway and the filamentous growth pathway in yeast. We consider the main dynamic features and the interconnections between the two pathways in order to study dynamic crosstalk between these two pathways in haploid cells. We introduce two new measures of dynamic crosstalk, the intrinsic specificity and the extrinsic specificity. These two measures incorporate the combined signal of several stimuli being present simultaneously and seem to be more stable than previous measures. When both pathways are responsive and stimulated, the model predicts that (a) the filamentous growth pathway amplifies the response of the pheromone pathway, and (b) the pheromone pathway inhibits the response of filamentous growth pathway in terms of mitogen activated protein kinase activity and transcriptional activity, respectively. Among several mechanisms we identified leakage of activated Ste11 as the most influential source of crosstalk. Moreover, we propose new experiments and predict their outcomes in order to test hypotheses about the mechanisms of crosstalk between the two pathways. Studying signals that are transmitted in parallel gives us new insights about how pathways and signals interact in a dynamical way, e.g., whether they amplify, inhibit, delay or accelerate each other.